EC 3.2.1.22: alpha-galactosidase (BRENDA) (part 7 of 19)
Reaction: Hydrolysis of terminal, non-reducing alpha-D-galactose residues in alpha-D-galactosides, including galactose oligosaccharides, galactomannans and galactolipids

Inhibitors (-) (continued):
- fructose (partial); Latilactobacillus curvatus, Leuconostoc mesenteroides [Yoon 2008]
- galactose; Homo sapiens, Caldanaerobius polysaccharolyticus, Glycine max, Rasamsonia emersonii [Poulos 1978, King 2002, Guimaraes 2001, Simila 2010]
- galactose (powerful inhibitor of alpha-Gal II, alpha-Gal III and alpha-Gal IV. 30% inhibition at 0.5 mM, nearly 100% inhibition at 40 mM); Aspergillus niger [Ademark 2001]
- galactose (relative inhibition of 83.8%, effective inhibitor); Phlebotomus papatasi [Jacobson 2007]
- galactose (weak competitive inhibitor); Homo sapiens [Rietra 1972]
- galactostatin bisulfite; Homo sapiens [Tsukimura 2011]
- galactostatin bisulfite (inhibits in vitro, increases enzyme activity in cultured Fabry fibroblasts. Binding is less strong than binding of 1-deoxygalactonojirimycin, and interaction with enzyme protein is mainly enthalpie-driven but entropy-driven factors may be involved. Inhibitor fits to the active-site pocket and undergoes hydrogen bonding with residues comprising the active-site pocket including the catalytic ones); Homo sapiens [Sugawara 2009]
- galactotetrazole; Phanerodontia chrysosporium [Brumer III 1999b]
- gamma-1,4-galactonolactone; Spodoptera frugiperda, Tenebrio molitor [Grossmann 2001]
- glucosylsphingosine (psychosine); Rattus norvegicus [Brady 1967]
- glycerol 3-phosphate; Poterioochromonas malhamensis [Dey 1981b]
- Hg+ (20.9% residual activity at 1 mM); Limosilactobacillus fermentum [Carrera-Silva 2006]
- Hg+ (complete inactivation at 10 mM); Thermomyces lanuginosus [Rezessy-Szabo 2007a]
- Hg2+; Lupinus angustifolius, Medicago sativa, Prunus dulcis, Umbelopsis vinacea, Vicia faba, Trametes cinnabarina, Monascus pilosus, Citrullus lanatus, Aspergillus tamarii, Cucurbita pepo, Saccharum officinarum, Bacillus sp. (in: Bacteria), Micrococcus sp., Athelia rolfsii, Limosilactobacillus fermentum, Aspergillus ficuum, Arachis hypogaea, Aspergillus terreus, Tachigali multijuga, Thermomyces lanuginosus [Plant 1982, Dey 1972, Mitsutomi 1985, Wong 1986, Itoh 1986, Ohtakara 1984, Civas 1984a, Gaudreault 1983, Chinen 1981, Itoh 1979, Akiba 1976, Kaji 1972, Garro 1993, Zapater 1990, Bryant 2001, Shankar 2009, Fialho 2008, Rezessy-Szabo 2007b]
- Hg2+ (1 mM, 91% inhibition); Ganoderma lucidum [Sripuan 2003]
- Hg2+ (1 mM, 98% inhibition); Oryza sativa [Kim 2002]
- Hg2+ (1 mM, more than 95% inhibition); Thermus sp. T2 [Ishiguro 2001]
- Hg2+ (1 mM, strong inhibition); Bifidobacterium breve [Xiao 2000]
- Hg2+ (8% of initial activity); Rhizomucor miehei [Katrolia 2012]
- Hg2+ (alpha-Gal II, 93% decrease of activity at 1 mM; alpha-Gal III, 87% decrease of activity at 1 mM); Oryza sativa [Li 2007]
- Hg2+ (complete inhibition at 1.25 mM); Diehliomyces microsporus [Yang 2015]
- Hg2+ (complete inhibition at 10 mM); Aspergillus terreus, Glycine max, Penicillium griseoroseum, Saccharolobus solfataricus, Sphingomonas sp. [Falkoski 2006, Brouns 2006, Zhou 2012]
- Hg2+ (completely inhibits activity); Flavobacterium sp. [Zhou 2010]
- Hg2+ (inactivation); Yersinia pestis [Cao 2008]
- Hg2+ (inhibits enzymatic activity); Aspergillus terreus [Ferreira 2011]
- Hg2+ (isoform Ag-I shows 5% residual activity and isoform Ag-II is completely inhibited by 5 mM Hg2+); Acinetobacter sp. [E 2015]
- Hg2+ (no activity at 1 mM); Rhizopus sp. [Cao 2007]
- Hg2+ (potent inhibitor); Geobacillus stearothermophilus [Gote 2006]
- Hg2+ (strong); Fusarium sp., Bifidobacterium breve [Cao 2009a, Zhao 2008]
- Hg2+ (strong inhibitor); Pleurotus floridanus, Rhizopus sp. ACCC 30795 [Ramalingam 2007, Cao 2009b]
- Hg2+ (strongly inhibits AgalB activity); Bispora sp. [Wang 2010]
- HgCl2 (0.5 mM, complete inhibition, alpha-galactosidase 1; 2.0 mM, complete inhibition, alpha-galactosidase 2; 2.0 mM, complete inhibition, alpha-galactosidase 3); Carica papaya [Soh 2006]
- HgCl2 (1.0 mM, 88.2% inhibition); Caldanaerobius polysaccharolyticus [King 2002]
- Human serum albumin; Homo sapiens [Mae Wan Ho 1973]
- iodacetamide; Klebsiella aerogenes, Streptococcus pneumoniae, Streptomyces olivaceus [Dey 1972]
- iodoacetamide (95.88% activity at 10 mM); Glycine max [Falkoski 2006]
- iodoacetamide (98.87% activity at 10 mM); Penicillium griseoroseum [Falkoski 2006]
- iodoacetic acid; Cocos nucifera [Mujer 1984]
- K+ (32% residual activity at 2.5 mM); Diehliomyces microsporus [Yang 2015]
- K+ (96.48% activity at 10 mM); Glycine max [Falkoski 2006]
- K+ (isoform Ag-I shows 98% residual activity and isoform Ag-II shows 67% residual activity at 5 mM K+); Acinetobacter sp. [E 2015]
- KCl (2.0 M, 41.3% inhibition; 2.0 M, 74.6% inhibition, alpha-galactosidase 3; 2.0 M, 8.8% inhibition, alpha-galactosidase 1); Carica papaya [Soh 2006]
- L-arabinose; Stachys affinis, Saccharomyces pastorianus, Streptomyces olivaceus [Ueno 1980, Lazo 1978, Oishi 1975]
- L-ascorbic acid; Saccharum officinarum [Chinen 1981]
- lactose; Geobacillus stearothermophilus [Gote 2006]
- lactose (12% inhibition at 2 mM); Talaromyces flavus [Simerska 2007]
- lactose (isoform Ag-I shows 74% residual activity and isoform Ag-II shows 70% residual activity at 5 mM lactose); Acinetobacter sp. [E 2015]
- Li+ (93.3% residual activity at 1 mM); Limosilactobacillus fermentum [Carrera-Silva 2006]
- Li+ (96.7% activity at 1 mM); Rhizopus sp. [Cao 2007]
- mannose (70% inhibition of alpha-Gal I at 40 mM); Aspergillus niger [Ademark 2001]
- melibiose; Trametes cinnabarina, Saccharum officinarum, Saccharomyces pastorianus, Streptomyces olivaceus, Geobacillus stearothermophilus, Tachigali multijuga [Mitsutomi 1985, Ohtakara 1984, Chinen 1981, Lazo 1978, Oishi 1975, Gote 2006, Fialho 2008]
- melibiose (2 mM, 16% inhibition of enzyme P1, 36% inhibition of enzyme P2); Glycine max [Guimaraes 2001]
- melibiose (39.7% activity at 10 mM); Aspergillus terreus [Falkoski 2006]
- melibiose (46% inhibition at 2 mM); Talaromyces flavus [Simerska 2007]
- melibiose (58% activity at 10 mM); Penicillium griseoroseum [Falkoski 2006]
- melibiose (74.14% activity at 10 mM); Glycine max [Falkoski 2006]
- melibiose (with p-nitrophenyl alpha-D-galactopyranoside as substrate); Spodoptera frugiperda, Tenebrio molitor [Grossmann 2001]
- methyl alpha-D-galactopyranoside (15% inhibition at 2 mM); Talaromyces flavus [Simerska 2007]
- methyl beta-D-galactopyranoside (13% inhibition at 2 mM); Talaromyces flavus [Simerska 2007]
- Mg2+; Cucurbita pepo [Gaudreault 1983]
- Mg2+ (63% residual activity at 1.25 mM); Diehliomyces microsporus [Yang 2015]
- Mg2+ (92.6% residual activity at 1 mM); Limosilactobacillus fermentum [Carrera-Silva 2006]
- Mg2+ (93.4% residual activity at 10 mM); Sphingomonas sp. [Zhou 2012]
- Mg2+ (94.15% activity at 10 mM); Glycine max [Falkoski 2006]
- Mg2+ (98% activity at 10 mM); Penicillium griseoroseum [Falkoski 2006]
- Mg2+ (98.2% activity at 1 mM); Rhizopus sp. [Cao 2007]
- MgCl2 (10 mM, 16.4% inhibition); Caldanaerobius polysaccharolyticus [King 2002]
- Mn2+; Cucurbita pepo [Gaudreault 1983]
- Mn2+ (33% residual activity at 5 mM); Diehliomyces microsporus [Yang 2015]
- Mn2+ (49.5% activity at 1 mM); Rhizopus sp. [Cao 2007]
- Mn2+ (5 mM Fe3+ and Mn2+ decrease enzyme activity to 70% and 89% of its initial activity); Bispora sp. [Wang 2010]
- Mn2+ (91.5% residual activity at 1 mM); Limosilactobacillus fermentum [Carrera-Silva 2006]
- Mn2+ (complete inhibition at 10 mM); Saccharolobus solfataricus [Brouns 2006]
- Mn2+ (strong inhibitor); Rhizopus sp. ACCC 30795 [Cao 2009b]
- MnCl2 (1.0 mM, 18.4% inhibition); Caldanaerobius polysaccharolyticus [King 2002]
- myo-inositol; Lens culinaris, Cocos nucifera, Stachys affinis, Homo sapiens, Mus musculus [Corchete 1987, Mujer 1984, Ueno 1980, Bishop.D.F.; Sweely 1978, Lusis 1976]
- N-(N-benzyloxycarbonyl-epsilon-aminocaproyl)-alpha-D-galactopyranoside; Coffea sp. [Harpaz 1974]
- N-acetyl-D-galactosamine; Homo sapiens [Ishii 2004, Daitx 2012]
- N-bromosuccinimide (100% inhibition); Aspergillus terreus [Shankar 2009]
- N-bromosuccinimide (almost complete inhibition); Pleurotus floridanus [Ramalingam 2007]
- N-bromosuccinimide (complete inhibition at 0.02 mM, at pH 5.0); Geobacillus stearothermophilus [Gote 2007]
- N-bromosuccinimide (complete inhibition at 0.2 mM); Diehliomyces microsporus [Yang 2015]
- n-butyldeoxygalactonojirimycin (2000fold less effective than 1-deoxygalactonojirimycin); Homo sapiens [Sugawara 2009]
- N-epsilon-Aminocaproyl-alpha-D-galactopyranoside; Coffea sp. [Harpaz 1974]
- N-ethyl maleimide; Klebsiella aerogenes, Streptococcus pneumoniae, Streptomyces olivaceus [Dey 1972]
- Na+ (94.2% activity at 10 mM); Glycine max [Falkoski 2006]
- Na+ (96% activity at 10 mM); Penicillium griseoroseum [Falkoski 2006]
- NaCl; Homo sapiens [Mae Wan Ho 1973]
- NaCl (2.0 M, 21.9% inhibition, alpha-galactosidase 1; 2.0 M, 46.7% inhibition, alpha-galactosidase 2; 2.0 M, 78.9% inhibition, alpha-galactosidase 2); Carica papaya [Soh 2006]
- NaN3; Bacillus sp. (in: Bacteria) [Akiba 1976]
- NEM (10 mM, 12.9% inhibition); Caldanaerobius polysaccharolyticus [King 2002]
- Ni(2+) (92.7% activity at 1 mM); Rhizopus sp. [Cao 2007]
- Ni2+; Cucurbita pepo, Bacillus sp. (in: Bacteria), Micrococcus sp. [Gaudreault 1983, Akiba 1976]
- Ni2+ (complete inhibition at 10 mM); Saccharolobus solfataricus [Brouns 2006]
- Ni2+ (slight inhibition at 10 mM); Thermomyces lanuginosus [Rezessy-Szabo 2007a]
- NiCl2 (1.0 mM, 21.7% inhibition); Caldanaerobius polysaccharolyticus [King 2002]
- p-chloromercuribenzoate; Klebsiella aerogenes, Streptococcus pneumoniae, Streptomyces olivaceus, Trametes cinnabarina, Saccharum officinarum, Poterioochromonas malhamensis, Bacillus sp. (in: Bacteria), Micrococcus sp., Limosilactobacillus fermentum [Dey 1972, Ohtakara 1984, Chinen 1981, Dey 1981b, Akiba 1976, Garro 1993]
- p-chloromercuribenzoate (16% residual activity at 0.01 mM, at pH 5.8); Geobacillus stearothermophilus [Gote 2007]
- p-chloromercuribenzoate (alpha-Gal III shows less than 8% of the original activity by treatment with 0.1 mM p-chloromercuribenzoate at 20°C for 1 h; alpha-Gal II shows less than 6% of the original activity by treatment with 0.1 mM p-chloromercuribenzoate at 20°C for 1 h); Oryza sativa [Li 2007]
- p-chloromercuribenzoate (complete inhibition at 5 mM); Acinetobacter sp. [E 2015]
- p-hydroxymercuribenzoate (0.25 mM, 97.8% inhibition); Caldanaerobius polysaccharolyticus [King 2002]
- p-nitrophenyl-alpha-D-galactoside (substrate inhibition above 4 mM, alpha-galactosidase 2; substrate inhibition above 4 mM, alpha-galactosidase 3); Carica papaya [Soh 2006]
- paraoxon; Fusarium solani [Dedieu 2013]
- Pb2+; Bacillus sp. (in: Bacteria), Micrococcus sp. [Akiba 1976]
- Pb2+ (29% residual activity at 5 mM); Diehliomyces microsporus [Yang 2015]
- PCMB (1 mM, 30°C, 30 min, complete inhibition of wild-type enzyme, no inhibition of mutant enzyme C159A); Thermus sp. T2 [Ishiguro 2001]
- PCMB (1 mM, 98% inhibition); Oryza sativa [Kim 2002]
- PCMB (potent inhibitor); Geobacillus stearothermophilus [Gote 2006]
- raffinose (80.60% activity at 10 mM); Aspergillus terreus [Falkoski 2006]
- raffinose (81.73% activity at 10 mM); Glycine max [Falkoski 2006]
- raffinose (93% activity at 10 mM); Penicillium griseoroseum [Falkoski 2006]
- raffinose (competitive with p-nitrophenyl alpha-D-galactopyranoside); Arachis hypogaea [Bryant 2001]
- raffinose (with p-nitrophenyl alpha-D-galactopyranoside as substrate); Spodoptera frugiperda, Tenebrio molitor [Grossmann 2001]
- SDS (1 mM, 98% inhibition of enzyme P1, 37% inhibition of enzyme P2); Glycine max [Guimaraes 2001]
- SDS (46.9% activity at 10 mM); Aspergillus terreus [Falkoski 2006]
- SDS (49.36% activity at 10 mM); Glycine max [Falkoski 2006]
- SDS (7.6% residual acitivty at 10 mM); Sphingomonas sp. [Zhou 2012]
- SDS (complete inhibition at 1% (w/v)); Acinetobacter sp. [E 2015]
- SDS (complete inhibition at 10 mM); Penicillium griseoroseum [Falkoski 2006]
- SDS (completely inhibits activity); Flavobacterium sp. [Zhou 2010]
- SDS (no activity at 1 mM); Rhizopus sp. [Cao 2007]
- SDS (strong inhibitor); Rhizopus sp. ACCC 30795 [Cao 2009b]
- SDS (strongly inhibits AgalB activity); Bispora sp. [Wang 2010]
- Sodium dodecyl sulfate; Tachigali multijuga [Fialho 2008]
- Sodium dodecyl sulfate (strong); Fusarium sp. [Cao 2009a]
- sodium taurocholate; Homo sapiens [Dean 1979a]
- stachyose; Geobacillus stearothermophilus [Gote 2006]
- stachyose (87.69% activity at 10 mM); Glycine max [Falkoski 2006]
- stachyose (88% activity at 10 mM); Penicillium griseoroseum [Falkoski 2006]
- stachyose (95.73% activity at 10 mM); Aspergillus terreus [Falkoski 2006]
- stachyose (isoform Ag-I shows 71% residual activity and isoform Ag-II shows 63% residual activity at 5 mM D-stachyose); Acinetobacter sp. [E 2015]
- stachyose (with p-nitrophenyl alpha-D-galactopyranoside as substrate); Spodoptera frugiperda, Tenebrio molitor [Grossmann 2001]
- sucrose; Limosilactobacillus fermentum [Schuler 1985]
- sucrose (partial); Latilactobacillus curvatus, Leuconostoc mesenteroides [Yoon 2008]
- Tris; Spodoptera frugiperda, Tenebrio molitor [Grossmann 2001]
- Urea (isoform Ag-II shows 92% residual activity at 5 mM urea); Acinetobacter sp. [E 2015]
- Woodward's reagent K (21% residual activity at 5 mM, at pH 6.0); Geobacillus stearothermophilus [Gote 2007]
- Zn2+; Cucurbita pepo, Bacillus sp. (in: Bacteria), Micrococcus sp., Aspergillus ficuum, Thermomyces lanuginosus [Gaudreault 1983, Akiba 1976, Zapater 1990, Rezessy-Szabo 2007b]
- Zn2+ (24% residual activity at 5 mM); Diehliomyces microsporus [Yang 2015]
- Zn2+ (78.3% residual activity at 1 mM); Limosilactobacillus fermentum [Carrera-Silva 2006]
- Zn2+ (alpha-galactosidase II); Aspergillus tamarii [Civas 1984a]
- Zn2+ (complete inhibition at 10 mM); Saccharolobus solfataricus [Brouns 2006]
- Zn2+ (isoform Ag-I shows 90% residual activity and isoform Ag-II shows 75% residual activity at 5 mM Zn2+); Acinetobacter sp. [E 2015]
- Zn2+ (strong inhibition at 10 mM); Thermomyces lanuginosus [Rezessy-Szabo 2007a]
- ZnCl2 (1.0 mM, 99.3% inhibition); Caldanaerobius polysaccharolyticus [King 2002]

Ki:
- 0.038 mM for 1-deoxygalactonojirimycin (pH 4.6, 37°C, wild-type); Homo sapiens [Tsukimura 2011]
- 0.047 mM for 1-deoxygalactonojirimycin (pH 4.6, 37°C, mutant M51I); Homo sapiens [Tsukimura 2011]
- 0.095 mM for galactostatin bisulfite (pH 4.6, 37°C, wild-type); Homo sapiens [Tsukimura 2011]
- 0.122 mM for galactostatin bisulfite (pH 4.6, 37°C, mutant M51I); Homo sapiens [Tsukimura 2011]
- 0.25 mM for alpha-D-galactopyranosyl azide (at 30°C); Talaromyces flavus [Simerska 2007]
- 0.357 mM for D-galactose (temperature not specified in the publication, pH 5); Phanerodontia chrysosporium [Brumer III 1999b]
- 0.38 mM for D-galactose (at 30°C); Talaromyces flavus [Simerska 2007]
- 0.65 mM for galactose (enzyme form P2); Glycine max [Guimaraes 2001]
- 0.7 mM for D-galactose (pH 5.0, 55°C, intracellular enzyme); Debaryomyces hansenii [Viana 2009]
- 10.3 mM for melibiose (30°C, pH 5.8, reaction with with p-nitrophenyl alpha-D-galactopyranoside as substrate); Spodoptera frugiperda [Grossmann 2001]
- 11.6 mM for stachyose (30°C, pH 5.0, reaction with with p-nitrophenyl alpha-D-galactopyranoside as substrate); Tenebrio molitor [Grossmann 2001]
- 12 mM for Tris (30°C, pH 5.8); Spodoptera frugiperda [Grossmann 2001]
- 13.1 mM for raffinose (30°C, pH 5.0, reaction with with p-nitrophenyl alpha-D-galactopyranoside as substrate); Tenebrio molitor [Grossmann 2001]
- 14.5 mM for lactose; Geobacillus stearothermophilus [Gote 2006]
- 16.25 mM for D-galactose; Geobacillus stearothermophilus [Gote 2006]
- 16.25 mM for melibiose; Geobacillus stearothermophilus [Gote 2006]
- 189 mM for D-galactose (competitive with p-nitrophenyl alpha-D-galactopyranoside); Arachis hypogaea [Bryant 2001]
- 2.74 mM for D-galactose (pH 5.0, 40°C); Tachigali multijuga [Fialho 2008]
- 2.77 mM for galactose (pH 4.5, 50°C); Rasamsonia emersonii [Simila 2010]
- 25.4 mM for raffinose (competitive with p-nitrophenyl alpha-D-galactopyranoside); Arachis hypogaea [Bryant 2001]
- 3.5 mM for D-galactose (30°C, pH 5.0); Tenebrio molitor [Grossmann 2001]
- 33 mM for stachyose; Geobacillus stearothermophilus [Gote 2006]
- 43.1 mM for gamma-1,4-galactonolactone (30°C, pH 5.8); Spodoptera frugiperda [Grossmann 2001]
- 5.6 mM for D-galactose (30°C, pH 5.8); Spodoptera frugiperda [Grossmann 2001]
- 6.6 mM for stachyose (30°C, pH 5.8, reaction with with p-nitrophenyl alpha-D-galactopyranoside as substrate); Spodoptera frugiperda [Grossmann 2001]
- 7.25 mM for galactotetrazole (temperature not specified in the publication, pH 5); Phanerodontia chrysosporium [Brumer III 1999b]
- 7.7 mM for melibiose (30°C, pH 5.0, reaction with with p-nitrophenyl alpha-D-galactopyranoside as substrate); Tenebrio molitor [Grossmann 2001]
- 9 mM for raffinose (30°C, pH 5.8, reaction with with p-nitrophenyl alpha-D-galactopyranoside as substrate); Spodoptera frugiperda [Grossmann 2001]
- 9.2 mM for gamma-1,4-galactonolactone (30°C, pH 5.0); Tenebrio molitor [Grossmann 2001]
- 9.6 mM for Tris (30°C, pH 5.0); Tenebrio molitor [Grossmann 2001]

References:
[Plant 1982] Plant, A.R.; Moore, K.G. alpha-D-Mannosidase and alpha-D-galactosidase from protein bodies of Lupinus angustifolius cotyledons (1982), Phytochemistry, 21, 985-989.
[Brady 1967] Brady, R.O.; Gal, A.E.; Bradley, R.M.; Martensson, E. The metabolism of ceramide trihexosides. I. Purification and properties of an enzyme that cleaves the terminal galactose molecule of galactosylgalactosylglucosylceramide (1967), J. Biol. Chem., 242, 1021-1026.
[Mae Wan Ho 1973] Mae Wan Ho Hydrolysis of ceramide trihexoside by a specific alpha-galactosidase from human liver (1973), Biochem. J., 133, 1-10.
[Rietra 1972] Rietra, P.J.G.M.; Tager, J.M.; Borst, P. Detection and properties of an acid alpha-galactosidase (ceramidetrihexosidase) in normal human urine (1972), Biochim. Biophys. Acta, 279, 436-445.
[Poulos 1978] Poulos, A.; Beckman, K. Trihexosylceramide alpha-galactosidase of human leucocytes (1978), Clin. Chim. Acta, 89, 35-45.
[Dey 1972] Dey, P.M.; Pridham, J.B. Biochemistry of alpha-galactosidases (1972), Adv. Enzymol. Relat. Areas Mol. Biol., 36, 91-130.
[Harpaz 1974] Harpaz, N.; Flowers, H.M. alpha-Galactosidase (1974), Methods Enzymol., 34, 347-350.
[Mitsutomi 1985] Mitsutomi, M.; Uchida, Y.; Ohtakara, A. Immobilization of thermostable alpha-galactosidase from Pycnoporus cinnabarinus on chitin and some properties of the immobilized enzyme (1985), J. Ferment. Technol., 63, 325-329.
[Corchete 1987] Corchete, M.P.; Guerra, H. alpha- and beta-Galactosidase activities in protein bodies and cell walls of lentil seed cotyledons (1987), Phytochemistry, 26, 927-932.
[Wong 1986] Wong, H.C.; Hu, C.A.; Yeh, H.L.; Su, W.; Lu, H.C.; Lin, C.F. Production, purification and characterization of alpha-galactosidase from Monascus pilosus (1986), Appl. Environ. Microbiol., 52, 1147-152.
[Mujer 1984] Mujer, C.V.; Ramirez, D.A.; Mendoza, E.M.T. Coconut alpha-D-galactosidase isoenzymes: isolation, purification and characterization (1984), Phytochemistry, 23, 1251-1254.
[Itoh 1986] Itoh, T.; Uda, Y.; Nakagawa, H. Purification and characterization of alpha-galactosidase from watermelon (1986), J. Biochem., 99, 243-250.
[Schuler 1985] Schuler, R.; Mudgett, R.E.; Mahoney, R.R. Kinetic properties of alpha-D-Galactosidase from Lactobacillus fermenti (1985), Enzyme Microb. Technol., 7, 207-211.
[Ohtakara 1984] Ohtakara, A.; Mitsutomi, M.; Uchida, Y. Purification and enzymatic properties of alpha-galactosidase from Pycnoporus cinnabarinus (1984), Agric. Biol. Chem., 48, 1319-1327.
[Civas 1984a] Civas, A.; Eberhard, R.; Le Dizet, P.; Petek, F. Glycosidases induced in Aspergillus tamarii. Secreted alpha-D-galactosidase and beta-D-mannase (1984), Biochem. J., 219, 857-863.
[Gaudreault 1983] Gaudreault, P.R.; Webb, J.A. Partial purification and properties of an alkaline alpha-galactosidase from mature leaves of Cucurbita pepo (1983), Plant Physiol., 71, 662-668.
[Chinen 1981] Chinen, I.; Nakamura, T.; Fukuda, N. Purification and properties of alpha-galactosidase from immature stalks of Saccharum officinarum (sugar cane) (1981), J. Biochem., 90, 1453-1461.
[Dey 1981b] Dey, P.M.; Kaus, H. alpha-Galactosidase of Proterioochromonas malhamensis (1981), Phytochemistry, 20, 45-48.
[Ueno 1980] Ueno, Y.; Ikami, T.; Yamauchi, R.; Kato, K. Purification and some properties of alpha-galactosidase from tubers of Stachys affinis (1980), Agric. Biol. Chem., 44, 2623-2629.
[Dean 1979a] Dean, K.J.; Sweeley, C.C. Studies on human liver alpha-galactosidase. I Purification of alpha-Galactosidas A and its enzymatic properties with glycolipid and oligosaccharide substrates (1979), J. Biol. Chem., 254, 9994-10000.
[Itoh 1979] Itoh, T.; Shimura, S.; Adachi, S. alpha-galactosidase from alfalfa seeds (Medicago, sativa L.) (1979), Agric. Biol. Chem., 43, 1499-1504.
[Lazo 1978] Lazo, P.S.; Ochoa, A.G.; Gascon, S. alpha-Galactosidase (melibiase) from Saccharomyces carlsbergensis: structural and kinetic properties (1978), Arch. Biochem. Biophys., 191, 316-324.
[Bishop.D.F.; Sweely 1978] Bishop.D.F.; Sweely, C.C. Plasma alpha-galactosidase A: properties and comparisons with tissue alpha-Galactosidas (1978), Biochim. Biophys. Acta, 525, 399-409.
[Oishi 1975] Oishi, K.; Aida, K. Sugar specificity in the induction and on the activity of Streptomyces alpha-D-Galactosidas (1975), Agric. Biol. Chem., 39, 2129-2135.
[Akiba 1976] Akiba, T.; Horikoshi, K. Properties of alpha-galactosidases of alkalophilic bacteria (1976), Agric. Biol. Chem., 40, 1851-1855.
[Lusis 1976] Lusis, A.J.; Paigen, K. Properties of mouse alpha-galactosidase (1976), Biochim. Biophys. Acta, 437, 487-497.
[Kaji 1972] Kaji, A.; Yoshihara, O. Purification and properties of alpha-galactosidasr produced by Corticium rolfsii (1972), Agric. Biol. Chem., 36, 1335-1342.
[Garro 1993] Garro, M.S.; De Giori, G.S.; De Valdez, G.F.; Oliver, G. Characterization of alpha-galactosidase from Lactobacillus fermentum (1993), J. Appl. Bacteriol., 75, 485-488.
[Zapater 1990] Zapater, I.G.; Ullah, A.H.J.; Wodzinsky, R.J. Extracellular alpha-galactosidase (e.c. 3.2.1.22) from Aspergillus ficuum NRRL 3135 purification and characterization (1990), Prep. Biochem., 20, 263-296.
[Ishiguro 2001] Ishiguro, M.; Kaneko, S.; Kuno, A.; Koyama, Y.; Yoshida, S.; Park, G.G.; Sakakibara, Y.; Kusakabe, I.; Kobayashi, H. Purification and characterization of the recombinant Thermus sp. strain T2 alpha-galactosidase expressed in Escherichia coli (2001), Appl. Environ. Microbiol., 67, 1601-1606.
[Sripuan 2003] Sripuan, T.; Aoki, K.; Yamamoto, K.; Tongkao, D.; Kumagai, H. Purification and characterization of thermostable alpha-galactosidase from Ganoderma lucidum (2003), Biosci. Biotechnol. Biochem., 67, 1485-1491.
[Xiao 2000] Xiao, M.; Tanaka, K.; Quian, X.M.; Yamamoto, K.; Kumagai, H. High-yield production and characterization of alpha-galactosidase from Bifidobacterium breve grown on raffinose (2000), Biotechnol. Lett., 22, 747-751.
[Grossmann 2001] Grossmann, G.A.; Terra, W.R. alpha-Galactosidases from the larval midgut of Tenebrio molitor (coleoptera) and Spodoptera frugiperda (lepidoptera) (2001), Comp. Biochem. Physiol. B, 128, 109-122.
[Ademark 2001] Ademark, P.; Larsson, M.; Tjerneld, F.; Stalbrand, H. Multiple alpha-galactosidases from Aspergillus niger: purification, characterization and substrate specificities (2001), Enzyme Microb. Technol., 29, 441-448.
[King 2002] King, M.R.; White, B.A.; Blaschek, H.P.; Chassy, B.M.; Mackie, R.I.; Cann, I.K.O. Purification and characterization of a thermostable alpha-galactosidase from Thermoanaerobacterium polysaccharolyticum (2002), J. Agric. Food Chem., 50, 5676-5682.
[Bryant 2001] Bryant, R.J.; Rao, D.R. Purification and characterization of alpha-galactosidase from peanuts (2001), J. Food Biochem., 25, 139-156.
[Guimaraes 2001] Guimaraes, V.M.; Tavares de Rezende, S.; Moreira, M.A.; Goncalves de Barros, E.; Felix, C.R. Characterization of alpha-galactosidases from germinating soybean seed and their use for hydrolysis of oligosaccharides (2001), Phytochemistry, 58, 67-73.
[Kim 2002] Kim, W.D.; Kobayashi, O.; Kaneko, S.; Sakakibara, Y.; Park, G.G.; Kusakabe, I.; Tanaka, H.; Kobayashi, H. alpha-Galactosidase from cultured rice (Oryza sativa L. var. Nipponbare) cells (2002), Phytochemistry, 61, 621-630.
[Ishii 2004] Ishii, S.; Yoshioka, H.; Mannen, K.; Kulkarni, A.B.; Fan, J.Q. Transgenic mouse expressing human mutant alpha-galactosidase A in an endogenous enzyme deficient background: a biochemical animal model for studying active-site specific chaperone therapy for Fabry disease (2004), Biochim. Biophys. Acta, 1690, 250-257.
[Soh 2006] Soh, C.P.; Ali, Z.M.; Lazan, H. Characterisation of an alpha-galactosidase with potential relevance to ripening related texture changes (2006), Phytochemistry, 67, 242-254.
[Rezessy-Szabo 2007a] Rezessy-Szabo, J.M.; Nguyen, Q.D.; Hoschke, A.; Braet, C.; Hajos, G.; Claeyssens, M. A novel thermostable alpha -galactosidase from the thermophilic fungus Thermomyces lanuginosus CBS 395.62/b: Purification and characterization (2007), Biochim. Biophys. Acta, 1770, 55-62.
[Li 2007] Li, S.; Kim, W.D.; Kaneko, S.; Prema, P.A.; Nakajima, M.; Kobayashi, H. Expression of rice (Oryza sativa L. var. Nipponbare) alpha-galactosidase genes in Escherichia coli and characterization (2007), Biosci. Biotechnol. Biochem., 71, 520-526.
[Carrera-Silva 2006] Carrera-Silva, E.A.; Silvestroni, A.; LeBlanc, J.G.; Piard, J.C.; Savoy de Giori, G.; Sesma, F. A thermostable alpha-galactosidase from Lactobacillus fermentum CRL722: genetic characterization and main properties (2006), Curr. Microbiol., 53, 374-378.
[Gote 2007] Gote, M.M.; Khan, M.I.; Khire, J.M. Active site directed chemical modification of alpha-galactosidase from Bacillus stearothermophilus (NCIM 5146): Involvement of lysine, tryptophan and carboxylate residues in catalytic site (2007), Enzyme Microb. Technol., 40, 1312-1320.
[Cao 2007] Cao, Y.; Yang, P.; Shi, P.; Wang, Y.; Luo, H.; Meng, K.; Zhang, Z.; Wu, N.; Yao, B.; Fan, Y. Purification and characterization of a novel protease-resistant alpha-galactosidase from Rhizopus sp. F78 ACCC 30795 (2007), Enzyme Microb. Technol., 41, 835-841.
[Jacobson 2007] Jacobson, R.L.; Studentsky, L.; Schlein, Y. Glycolytic and chitinolytic activities of Phlebotomus papatasi (Diptera: Psychodidae) from diverse ecological habitats (2007), Folia Parasitol., 54, 301-309.
[Ramalingam 2007] Ramalingam, S.T.; Saraswathy, N.; Sadasivam, S.; Subha, K.; Poorani, N. Purification and properties of alpha-galactosidase from white-rot fungus Pleurotus florida (2007), Indian J. Biochem. Biophys., 44, 76-81.
[Falkoski 2006] Falkoski, D.L.; Guimaraes, V.M.; Callegari, C.M.; Reis, A.P.; de Barros, E.G.; de Rezende, S.T. Processing of soybean products by semipurified plant and microbial alpha-galactosidases (2006), J. Agric. Food Chem., 54, 10184-10190.
[Brouns 2006] Brouns, S.J.; Smits, N.; Wu, H.; Snijders, A.P; Wright, P.C.; de Vos, W.M.; van der Oost, J. Identification of a novel alpha-galactosidase from the hyperthermophilic archaeon Sulfolobus solfataricus. (2006), J. Bacteriol., 188, 2392-2399.
[Simerska 2007] Simerska, P.; Monti, D.; Cechova, I.; Pelantova, H.; Mackova, M.; Bezouska, K.; Riva, S.; Kren, V. Induction and characterization of an unusual alpha-D-galactosidase from Talaromyces flavus (2007), J. Biotechnol., 128, 61-71.
[Gote 2006] Gote, M.M.; Khan, M.I.; Gokhale, D.V.; Bastawde, K.B.; Khire, J.M. Purification, characterization and substrate specificity of thermostable alpha-galactosidase from Bacillus stearothermophilus (NCIM-5146) (2006), Process Biochem., 41, 1311-1317.
[Shankar 2009] Shankar, S.K.; Dhananjay, S.K.; Mulimani, V.H. Purification and characterization of thermostable alpha-galactosidase from Aspergillus terreus (GR) (2009), Appl. Biochem. Biotechnol., 152, 275-285.
[Cao 2009a] Cao, Y.; Wang, Y.; Meng, K.; Bai, Y.; Shi, P.; Luo, H.; Yang, P.; Zhou, Z.; Zhang, Z.; Yao, B. A novel protease-resistant alpha-galactosidase with high hydrolytic activity from Gibberella sp. F75: gene cloning, expression, and enzymatic characterization (2009), Appl. Microbiol. Biotechnol., 83, 875-884.
[Cao 2008] Cao, Y.; Huang, H.; Meng, K.; Yang, P.; Shi, P.; Wang, Y.; Luo, H.; Zhang, Z.; Wu, N.; Yao, B. Cloning and functional expression of an alpha-galactosidase from Yersinia pestis biovar Microtus str. 91001 (2008), Biosci. Biotechnol. Biochem., 72, 2203-2205.
[Zhao 2008] Zhao, H.; Lu, L.; Xiao, M.; Wang, Q.; Lu, Y.; Liu, C.; Wang, P.; Kumagai, H.; Yamamoto, K. Cloning and characterization of a novel alpha-galactosidase from Bifidobacterium breve 203 capable of synthesizing Gal-alpha-1,4 linkage (2008), FEMS Microbiol. Lett., 285, 278-283.
[Yoon 2008] Yoon, M.Y.; Hwang, H.J. Reduction of soybean oligosaccharides and properties of alpha-D-galactosidase from Lactobacillus curvatus R08 and Leuconostoc mesenteroides [corrected] JK55 (2008), Food Microbiol., 25, 815-823.
[Viana 2009] Viana, P.A.; de Rezende, S.T.; Passos, F.M.; Oliveira, J.S.; Teixeira, K.N.; Santos, A.M.; Bemquerer, M.P.; Rosa, J.C.; Santoro, M.M.; Guimaraes, V.M. Debaryomyces hansenii UFV-1 intracellular alpha-galactosidase characterization and comparative studies with the extracellular enzyme (2009), J. Agric. Food Chem., 57, 2515-2522.
[Sugawara 2009] Sugawara, K.; Tajima, Y.; Kawashima, I.; Tsukimura, T.; Saito, S.; Ohno, K.; Iwamoto, K.; Kobayashi, T.; Itoh, K.; Sakuraba, H. Molecular interaction of imino sugars with human alpha-galactosidase: Insight into the mechanism of complex formation and pharmacological chaperone action in Fabry disease (2009), Mol. Genet. Metab., 96, 233-238.
[Fialho 2008] Fialho, L.d.S.; Guimaraes, V.M.; Callegari, C.M.; Reis, A.P.; Barbosa, D.S.; Borges, E.E.; Moreira, M.A.; de Rezende, S.T. Characterization and biotechnological application of an acid alpha-galactosidase from Tachigali multijuga Benth. seeds (2008), Phytochemistry, 69, 2579-2585.
[Cao 2009b] Cao, Y.; Wang, Y.; Luo, H.; Shi, P.; Meng, K.; Zhou, Z.; Zhang, Z.; Yao, B. Molecular cloning and expression of a novel protease-resistant GH-36 alpha-galactosidase from Rhizopus sp. F78 ACCC 30795 (2009), J. Microbiol. Biotechnol., 19, 1295-1300.
[Ferreira 2011] Ferreira, J.G.; Reis, A.P.; Guimaraes, V.M.; Falkoski, D.L.; Fialho, L.d.a..S.; de Rezende, S.T. Purification and characterization of Aspergillus terreus alpha-galactosidases and their use for hydrolysis of soymilk oligosaccharides (2011), Appl. Biochem. Biotechnol., 164, 1111-1125.
[Zhou 2010] Zhou, J.; Shi, P.; Huang, H.; Cao, Y.; Meng, K.; Yang, P.; Zhang, R.; Chen, X.; Yao, B. A new beta-galactosidase from symbiotic Flavobacterium sp. TN17 reveals four residues essential for beta-galactosidase activity of gastrointestinal bacteria (2010), Appl. Microbiol. Biotechnol., 88, 1297-1309.
[Wang 2010] Wang, H.; Luo, H.; Li, J.; Bai, Y.; Huang, H.; Shi, P.; Fan, Y.; Yao, B. An alpha-galactosidase from an acidophilic Bispora sp. MEY-1 strain acts synergistically with beta-mannanase (2010), Biores. Technol., 101, 8376-8382.
[Simila 2010] Simila, J.; Gernig, A.; Murray, P.; Fernandes, S.; Tuohy, M.G. Cloning and expression of a thermostable alpha-galactosidase from the thermophilic fungus Talaromyces emersonii in the methylotrophic yeast Pichia pastoris (2010), J. Microbiol. Biotechnol., 20, 1653-1663.
[Tsukimura 2011] Tsukimura, T.; Chiba, Y.; Ohno, K.; Saito, S.; Tajima, Y.; Sakuraba, H. Molecular mechanism for stabilization of a mutant alpha-galactosidase A involving M51I amino acid substitution by imino sugars (2011), Mol. Genet. Metab., 103, 26-32.
[Daitx 2012] Daitx, V.V.; Mezzalira, J.; Goldim, M.P.; Coelho, J.C. Comparison between alpha-galactosidase A activity in blood samples collected on filter paper, leukocytes and plasma (2012), Clin. Biochem., 45, 1233-1238.
[Zhou 2012] Zhou, J.; Dong, Y.; Li, J.; Zhang, R.; Tang, X.; Mu, Y.; Xu, B.; Wu, Q.; Huang, Z. Cloning, heterologous expression, and characterization of novel protease-resistant alpha-galactosidase from new Sphingomonas strain (2012), J. Microbiol. Biotechnol., 22, 1532-1539.
[Dedieu 2013] Dedieu, L.; Serveau-Avesque, C.; Canaan, S. Identification of residues involved in substrate specificity and cytotoxicity of two closely related cutinases from Mycobacterium tuberculosis (2013), PLoS ONE, 8, e66913.
[Brumer III 1999b] Brumer III, H.; Sims, P.; Sinnott, M. Lignocellulose degradation by Phanerochaete chrysosporium Purification and characterization of the main alpha-galactosidase (1999), Biochem. J., 339, 43-53 .
[Rezessy-Szabo 2007b] Rezessy-Szabo, J.M.; Nguyen, Q.D.; Hoschke, A.; Braet, C.; Hajos, G.; Claeyssens, M. A novel thermostable alpha-galactosidase from the thermophilic fungus Thermomyces lanuginosus CBS 395.62/b purification and characterization (2007), Biochim. Biophys. Acta, 1770, 55-62 .
[Katrolia 2012] Katrolia, P.; Jia, H.; Yan, Q.; Song, S.; Jiang, Z.; Xu, H. Characterization of a protease-resistant alpha-galactosidase from the thermophilic fungus Rhizomucor miehei and its application in removal of raffinose family oligosaccharides (2012), Biores. Technol., 110, 578-586 .
[E 2015] E, S.; Potumarthi, R.; A, N.; Mangamoori, L. Purification and characterisation of intracellular alpha-galactosidases from Acinetobacter sp. (2015), 3 Biotech, 5, 925-932 .
[Yang 2015] Yang, D.; Tian, G.; Du, F.; Zhao, Y.; Zhao, L.; Wang, H.; Ng, T.B. A fungal alpha-galactosidase from Pseudobalsamia microspora capable of degrading raffinose family oligosaccharides (2015), Appl. Biochem. Biotechnol., 176, 2157-2169 .